iECP_1309: Transport; Inner Membrane
Organism: Escherichia coli 536
7 reactions and 1 gene.

1. Cyanate transport via proton symport (periplasm)
   Cyanate [periplasm] + H+ [periplasm] → Cyanate [cytosol] + H+ [cytosol]

2. S-methylmethionine permease (periplasm)
   H+ [periplasm] + S-Methyl-L-methionine [periplasm] → H+ [cytosol] + S-Methyl-L-methionine [cytosol]

3. 2-O-alpha-mannosyl-D-glycerate transport via PEP:Pyr PTS (periplasm)
   2(alpha-D-Mannosyl)-D-glycerate [periplasm] + Phosphoenolpyruvate [cytosol] → 2(alpha-D-Mannosyl-6-phosphate)-D-glycerate [cytosol] + Pyruvate [cytosol]

4. 3-hydroxycinnamic acid transport via proton symport, reversible (periplasm)
   3-hydroxycinnamic acid [periplasm] + H+ [periplasm] ⇌ 3-hydroxycinnamic acid [cytosol] + H+ [cytosol]

5. Psicoselysine transport via proton symport (periplasm)
   H+ [periplasm] + Psicoselysine [periplasm] → H+ [cytosol] + Psicoselysine [cytosol]

6. Indole transport via proton symport, irreversible (periplasm)
   H+ [cytosol] + Indole [cytosol] → H+ [periplasm] + Indole [periplasm]
   Genes: ECP_0524

7. 3-(3-hydroxyphenyl)propionate transport via proton symport, reversible (periplasm)
   3-(3-hydroxy-phenyl)propionate [periplasm] + H+ [periplasm] ⇌ 3-(3-hydroxy-phenyl)propionate [cytosol] + H+ [cytosol]